FlgM (flgM, PA3351); also called flgM

Organism: Pseudomonas aeruginosa PAO1
Location: Extracellular
General function: negative regulation of transcription, DNA-templated
Specific function: sigma factor antagonist activity